Gene expression of 4EBP by dFOXO ( Insulin receptor signaling (D. melanogaster) )

Organism: Homo sapiens
Source: INOH (Pathway Commons 12) MI0034195

References, PMID: 15005655, 12908874, 17908555, 16055649, 16552183

Steps in order:

(1) Binding
dFOXO [nucleus] + d4EBP [chromatin] -> dFOXO:d4EBP [nucleus]
Where:
  d4EBP = complex of TF_binding_site (IGS_0000056) (DNA), coding region (IMR_0003029) (DNA)
  dFOXO:d4EBP = complex of d4EBP, dFOXO
References, PMID: 15005655, 12908874, 17908555, 16055649, 16552183
Next: step 2

(2) Transcription
Template: coding region (IMR_0003029) (DNA) [chromatin]
Product: mRNA (IGS_0000040) [nucleus]
References, PMID: 15005655, 17908555, 12908874, 16055649

Genes (3): IGS_0000040, IGS_0000056, IMR_0003029
Drosophila melanogaster genes: foxo